SynGO synapse annotation of Nrgn
Organism: Rattus norvegicus
Type: Gene Ontology causal activity model
Rationale: Fig.2: "Ng enhances AMPAR-mediated synaptic transmission in an activity-dependent manner." Fig.7: "Ng occludes LTP" Fig.8: "Ng is required for LTP induction". Experimental description: - Species of tissues used is not stated in the paper. It is derived from the species of the used shRNA constructs: "Five different unique 19-nucleotide sequences targeting rat Ng were designed and pSuper RNAi system, ..."
Gene products: Nrgn

Annotated activities:
1. activity of Nrgn [cell-based assay, field potential recording, over expression analysis, patch-clamp recording: PMID 19713936]
   part of: postsynaptic modulation of chemical synaptic transmission (occurs in glutamatergic synapse (part of hippocampal formation)) [PMID 19713936]